Tomm6 (MGI:MGI:1913369)
Organism: Mus musculus
Type: Gene Ontology causal activity model

Annotated activities:
- Tomm6 has no recorded molecular function [GO_REF:0000015]
Other statements:
- Tomm6 (located in mitochondrion) [PMID 18614015]